plant cystathionine gamma-synthase
EC 2.5.1.160
Class: Transferases > Transferring alkyl or aryl groups, other than methyl groups > Transferring alkyl or aryl groups, other than methyl groups (only sub-subclass identified to date)
Systematic name: O-phospho-L-homoserine:L-cysteine S-(3-amino-3-carboxypropyl)transferase
Also called: CGS1 (gene name)

## Reaction
* O-phospho-L-homoserine + L-cysteine = L-cystathionine + phosphate

## Reactions in KEGG
* O-Phospho-L-homoserine + L-Cysteine <=> L-Cystathionine + Orthophosphate (R13363)

## Substrates
* O-phospho-L-homoserine; L-cysteine

## Products
* L-cystathionine; phosphate

## Pathways
* Cysteine and methionine metabolism (map00270)
* Metabolic pathways (map01100)
* Biosynthesis of secondary metabolites (map01110)

## Comment
* A pyridoxal 5'-phosphate-dependent enzyme, found in plants, that participates in the plant L-methionine biosynthetic pathway. It differs from its bacterial counterpart, EC 2.5.1.48, cystathionine gamma-synthase, in being specific for O-phospho-L-homoserine (the bacterial enzyme is specific for O-succinyl-L-homoserine).

## Orthologs
* plant cystathionine gamma-synthase (CGS1, K27857): Arabidopsis AT1G33320, MTO1

## History
* EC 2.5.1.160 created 2024

## References
* Ravanel S et al. Cystathionine gamma-synthase from Arabidopsis thaliana: purification and biochemical characterization of the recombinant enzyme overexpressed in Escherichia coli. Biochem J 331 ( Pt 2):639-48 (1998) PMID:9531508
* Steegborn C et al. The crystal structure of cystathionine gamma-synthase from Nicotiana tabacum reveals its substrate and reaction specificity. J Mol Biol 290:983-96 (1999) PMID:10438597
* Clausen T et al. Cloning, purification and characterisation of cystathionine gamma-synthase from Nicotiana tabacum. Biol Chem 380:1237-42 (1999) PMID:10595588
